ethylhexyl methoxycinnamate
Homo sapiens, Comparative Toxicogenomics Database, MeSH C516303

Ethylhexyl methoxycinnamate results in increased activity of protein:
- NR1I3 (PMID 28927721)
